Air Pollutants (part 7 of 72)
Homo sapiens, Comparative Toxicogenomics Database, MeSH D000393

- [Air Pollutants results in increased abundance of Particulate Matter] which results in decreased expression of BDH2 mRNA (PMID 37586242)
- [Air Pollutants results in increased abundance of Particulate Matter analog] which results in decreased expression of BDKRB2 mRNA (PMID 38156290)
- [Air Pollutants results in increased abundance of Particulate Matter] which results in decreased expression of BDKRB2 mRNA (PMID 38156290)
- [Air Pollutants results in increased abundance of Particulate Matter analog] which results in decreased expression of BDNF mRNA (PMID 38156290)
- [Air Pollutants results in increased abundance of Particulate Matter] which results in decreased expression of BDNF mRNA (PMID 37586242)
- [Air Pollutants results in increased abundance of Particulate Matter] which results in decreased expression of BEND3 mRNA (PMID 37586242)
- [Air Pollutants results in increased abundance of Particulate Matter analog] which results in increased expression of BEND6 mRNA (PMID 38156290)
- [Air Pollutants results in increased abundance of Particulate Matter] which results in decreased expression of BEND6 mRNA (PMID 37586242)
- [Air Pollutants results in increased abundance of Particulate Matter] which results in increased expression of BEND6 mRNA (PMID 38156290)
- [Air Pollutants results in increased abundance of Particulate Matter] which results in increased expression of BEND7 mRNA (PMID 38156290)
- [Air Pollutants results in increased abundance of [Acrolein co-treated with methacrylaldehyde co-treated with alpha-pinene co-treated with Ozone]] which results in decreased expression of BEST1 mRNA (PMID 32699268)
- [Air Pollutants results in increased abundance of Ozone] which affects the expression of BEST1 mRNA (PMID 35430440)
- [Air Pollutants results in increased abundance of Particulate Matter analog] which results in increased expression of BEST1 mRNA (PMID 38156290)
- [Air Pollutants results in increased abundance of Particulate Matter] which results in increased expression of BEST1 mRNA (PMID 38156290)
- [Air Pollutants results in increased abundance of Particulate Matter] which results in decreased expression of BET1 mRNA (PMID 37586242)
- [Air Pollutants results in increased abundance of Ozone] which affects the expression of BET1L mRNA (PMID 35430440)
- [Air Pollutants results in increased abundance of Particulate Matter] which results in decreased expression of BEX1 mRNA (PMID 37586242)
- [Air Pollutants results in increased abundance of Particulate Matter analog] which results in increased expression of BEX2 mRNA (PMID 38156290)
- [Air Pollutants results in increased abundance of Particulate Matter] which results in increased expression of BEX2 mRNA (PMID 38156290)
- [Air Pollutants results in increased abundance of Particulate Matter] which results in decreased expression of BEX3 mRNA (PMID 37586242, 38200189)
- [Air Pollutants results in increased abundance of Particulate Matter] which results in decreased expression of BEX4 mRNA (PMID 37586242)
- [Air Pollutants results in increased abundance of Particulate Matter] which results in increased expression of BEX4 mRNA (PMID 38156290)
- [Air Pollutants results in increased abundance of Ozone] which affects the expression of BFAR mRNA (PMID 35430440)
- [Air Pollutants results in increased abundance of Particulate Matter] which results in decreased expression of BFAR mRNA (PMID 37586242)
- [Air Pollutants results in increased abundance of Particulate Matter analog] which results in decreased expression of BGN mRNA (PMID 38156290)
- [Air Pollutants results in increased abundance of Particulate Matter] which results in decreased expression of BGN mRNA (PMID 38156290)
- [Air Pollutants results in increased abundance of Particulate Matter] which results in increased expression of BGN mRNA (PMID 37586242)
- [Air Pollutants results in increased abundance of Particulate Matter] which results in decreased expression of BHLHA15 mRNA (PMID 38200189)
- [Air Pollutants results in increased abundance of Particulate Matter] which results in increased expression of BHLHA15 mRNA (PMID 38156290)
- [Air Pollutants results in increased abundance of Particulate Matter] which results in decreased expression of BHLHB9 mRNA (PMID 37586242)
- [Air Pollutants results in increased abundance of Particulate Matter] which results in increased expression of BHLHE40 mRNA (PMID 37586242)
- [Smoke results in increased abundance of Air Pollutants] which results in decreased expression of BHLHE41 mRNA (PMID 38245732)
- [Air Pollutants results in increased abundance of Particulate Matter] which results in decreased expression of BHMT mRNA (PMID 37586242)
- [Air Pollutants results in increased abundance of Particulate Matter] which results in decreased expression of BICC1 mRNA (PMID 37586242, 38156290)
- [Smoke results in increased abundance of Air Pollutants] which results in increased expression of BICC1 mRNA (PMID 38245732)
- [Air Pollutants results in increased abundance of Particulate Matter] which results in increased expression of BICD1 mRNA (PMID 38156290)
- BICD1 intron SNP results in increased susceptibility to [Air Pollutants results in increased abundance of Particulate Matter] (PMID 31846791)
- [Air Pollutants results in increased abundance of Ozone] which affects the expression of BICDL2 mRNA (PMID 35430440)
- [Air Pollutants results in increased abundance of Particulate Matter analog] which results in decreased expression of BICRA-AS2 mRNA (PMID 38156290)
- [Air Pollutants results in increased abundance of Particulate Matter] which results in decreased expression of BICRA-AS2 mRNA (PMID 38156290)
- [Air Pollutants results in increased abundance of Particulate Matter] which results in decreased expression of BICRAL mRNA (PMID 37586242)
- [Smoke results in increased abundance of Air Pollutants] which results in decreased expression of BID mRNA (PMID 38245732)
- [Smoke results in increased abundance of Air Pollutants] which results in decreased expression of BIN1 mRNA (PMID 38245732)
- [Air Pollutants results in increased abundance of Ozone] which affects the expression of BIN3 mRNA (PMID 35430440)
- [Air Pollutants results in increased abundance of Particulate Matter] which results in decreased expression of BIRC2 mRNA (PMID 37586242)
- [Smoke results in increased abundance of Air Pollutants] which results in decreased expression of BIRC3 mRNA (PMID 38245732)
- [Air Pollutants results in increased abundance of Particulate Matter] which results in decreased expression of BIRC5 mRNA (PMID 38156290)
- [Air Pollutants results in increased abundance of Particulate Matter] which results in increased expression of BIRC7 mRNA (PMID 37586242)
- [Air Pollutants results in increased abundance of [Acrolein co-treated with methacrylaldehyde co-treated with alpha-pinene co-treated with Ozone]] which results in decreased expression of BIVM mRNA (PMID 32699268)
- [Air Pollutants results in increased abundance of Particulate Matter] which results in decreased expression of BKGD mRNA (PMID 37586242)
- [Air Pollutants results in increased abundance of Particulate Matter] which results in increased expression of BLK mRNA (PMID 37586242)
- [Air Pollutants results in increased abundance of [Acrolein co-treated with methacrylaldehyde co-treated with alpha-pinene co-treated with Ozone]] which results in decreased expression of BLM mRNA (PMID 32699268)
- [Smoke results in increased abundance of Air Pollutants] which results in increased expression of BLM mRNA (PMID 38245732)
- [Air Pollutants results in increased abundance of Particulate Matter] which results in decreased expression of BLMH mRNA (PMID 37586242)
- [Air Pollutants results in increased abundance of Ozone] which affects the expression of BLOC1S2 mRNA (PMID 35430440)
- [Air Pollutants results in increased abundance of Particulate Matter] which results in decreased expression of BLOC1S2 mRNA (PMID 37586242)
- [Smoke results in increased abundance of Air Pollutants] which results in increased expression of BLOC1S3 mRNA (PMID 38245732)
- [Air Pollutants results in increased abundance of Particulate Matter] which results in decreased expression of BLOC1S4 mRNA (PMID 37586242)
- [Air Pollutants results in increased abundance of [Acrolein co-treated with methacrylaldehyde co-treated with alpha-pinene co-treated with Ozone]] which results in increased oxidation of BLOC1S5 mRNA (PMID 32699268)
- [Air Pollutants results in increased abundance of [Acrolein co-treated with methacrylaldehyde co-treated with alpha-pinene co-treated with Ozone]] which results in increased oxidation of BLOC1S5-TXNDC5 mRNA (PMID 32699268)
- [Air Pollutants results in increased abundance of Particulate Matter] which results in decreased expression of BLOC1S6 mRNA (PMID 37586242)
- [Air Pollutants results in increased abundance of [Acrolein co-treated with methacrylaldehyde co-treated with alpha-pinene co-treated with Ozone]] which results in decreased expression of and results in increased oxidation of BLTP1 mRNA (PMID 32699268)
- [Smoke results in increased abundance of Air Pollutants] which results in decreased expression of BMAL2 mRNA (PMID 38245732)
- [Air Pollutants results in increased abundance of Particulate Matter analog] which affects the expression of BMF mRNA (PMID 38156290)
- [Air Pollutants results in increased abundance of Particulate Matter] which results in decreased expression of BMF mRNA (PMID 38156290)
- [Air Pollutants results in increased abundance of [Acrolein co-treated with methacrylaldehyde co-treated with alpha-pinene co-treated with Ozone]] which results in increased expression of BMP1 mRNA (PMID 32699268)
- [Air Pollutants results in increased abundance of Particulate Matter] which results in decreased expression of BMP1 mRNA (PMID 38156290)
- BMP2 gene SNP results in increased susceptibility to Air Pollutants (PMID 27082954)
- [Smoke results in increased abundance of Air Pollutants] which results in decreased expression of BMP2 mRNA (PMID 38245732)
- [Air Pollutants results in increased abundance of Particulate Matter] which results in increased expression of BMP3 mRNA (PMID 37586242)
- [Air Pollutants results in increased abundance of Particulate Matter analog] which results in decreased expression of BMP4 mRNA (PMID 38156290)
- [Air Pollutants results in increased abundance of Particulate Matter] which results in decreased expression of and affects the splicing of BMP4 mRNA (PMID 25863591)
- [Air Pollutants results in increased abundance of Particulate Matter] which results in decreased expression of BMP4 mRNA (PMID 38156290)
- BMP8A gene SNP results in increased susceptibility to Air Pollutants (PMID 27082954)
- [Air Pollutants results in increased abundance of Ozone] which affects the expression of BMPR1A mRNA (PMID 35430440)
- [Smoke results in increased abundance of Air Pollutants] which results in decreased expression of BMPR2 mRNA (PMID 38245732)
- [Air Pollutants results in increased abundance of Particulate Matter] which results in increased expression of BMS1P1 mRNA (PMID 37586242)
- [Air Pollutants results in increased abundance of Particulate Matter] which results in decreased expression of BMT2 mRNA (PMID 37586242)
- [Air Pollutants results in increased abundance of Particulate Matter analog] which results in decreased expression of BNC2 mRNA (PMID 38156290)
- [Air Pollutants results in increased abundance of Particulate Matter] which results in decreased expression of BNC2 mRNA (PMID 37586242, 38156290)
- [Air Pollutants results in increased abundance of Particulate Matter] which results in decreased expression of BNIP2 mRNA (PMID 37586242)
- [Air Pollutants results in increased abundance of Ozone] which affects the expression of BNIP3 mRNA (PMID 35430440)
- [Air Pollutants results in increased abundance of Particulate Matter] which results in decreased expression of BNIP3 mRNA (PMID 37586242)
- [Air Pollutants results in increased abundance of [Acrolein co-treated with methacrylaldehyde co-treated with alpha-pinene co-treated with Ozone]] which results in decreased expression of BNIP3L mRNA (PMID 32699268)
- [Air Pollutants results in increased abundance of Particulate Matter] which results in decreased expression of BNIP3L mRNA (PMID 37586242)
- [Air Pollutants results in increased abundance of [Acrolein co-treated with methacrylaldehyde co-treated with alpha-pinene co-treated with Ozone]] which results in increased expression of BOD1 mRNA (PMID 32699268)
- [Air Pollutants results in increased abundance of Particulate Matter] which results in decreased expression of BOD1 mRNA (PMID 37586242)
- [Air Pollutants results in increased abundance of Particulate Matter analog] which results in decreased expression of BOK mRNA (PMID 38156290)
- [Air Pollutants results in increased abundance of Particulate Matter] which results in decreased expression of BOK mRNA (PMID 38156290)
- [Air Pollutants results in increased abundance of Ozone] which affects the expression of BOLA1 mRNA (PMID 35430440)
- [Air Pollutants results in increased abundance of Particulate Matter] which results in decreased expression of BOLA1 mRNA (PMID 38200189)
- [Air Pollutants results in increased abundance of Particulate Matter] which results in decreased expression of BOLA3 mRNA (PMID 37586242)
- [[Coal results in increased abundance of Smoke] which results in increased abundance of Air Pollutants] which results in increased expression of BOP1 mRNA (PMID 26468118)
- [Air Pollutants results in increased abundance of [Acrolein co-treated with methacrylaldehyde co-treated with alpha-pinene co-treated with Ozone]] which results in increased expression of BORA mRNA (PMID 32699268)
- [Air Pollutants results in increased abundance of Particulate Matter] which results in decreased expression of BORA mRNA (PMID 37586242)
- [Air Pollutants results in increased abundance of Particulate Matter] which results in decreased expression of BORCS7 mRNA (PMID 37586242)
- [Air Pollutants results in increased abundance of Ozone] which affects the expression of BORCS8-MEF2B mRNA (PMID 35430440)
- [Air Pollutants results in increased abundance of Particulate Matter] which results in decreased expression of BPGM mRNA (PMID 37586242)
- [Smoke results in increased abundance of Air Pollutants] which results in decreased expression of BPGM mRNA (PMID 38245732)
- [Air Pollutants results in increased abundance of Particulate Matter] which results in increased expression of BPIFA1 mRNA (PMID 37586242)
- [Air Pollutants results in increased abundance of Particulate Matter] which results in increased expression of BPIFB1 mRNA (PMID 37586242)
- [Air Pollutants results in increased abundance of [Acrolein co-treated with methacrylaldehyde co-treated with alpha-pinene co-treated with Ozone]] which results in decreased expression of BPTF mRNA (PMID 32699268)
- [Air Pollutants results in increased abundance of Ozone] which affects the expression of BRAT1 mRNA (PMID 35430440)
- [Air Pollutants results in increased abundance of [Acrolein co-treated with methacrylaldehyde co-treated with alpha-pinene co-treated with Ozone]] which results in decreased expression of BRCA1 mRNA (PMID 32699268)
- [Air Pollutants results in increased abundance of Particulate Matter] which results in decreased expression of BRCC3 mRNA (PMID 37586242)
- [Air Pollutants results in increased abundance of [Acrolein co-treated with methacrylaldehyde co-treated with alpha-pinene co-treated with Ozone]] which results in decreased expression of BRD1 mRNA (PMID 32699268)
- [Air Pollutants results in increased abundance of Ozone] which affects the expression of BRD10 mRNA (PMID 35430440)
- [Air Pollutants results in increased abundance of [Acrolein co-treated with methacrylaldehyde co-treated with alpha-pinene co-treated with Ozone]] which results in decreased expression of and results in increased oxidation of BRD2 mRNA (PMID 32699268)
- [Smoke results in increased abundance of Air Pollutants] which results in increased expression of BRD3OS mRNA (PMID 38245732)
- [Air Pollutants results in increased abundance of Ozone] which affects the expression of BRD7 mRNA (PMID 35430440)
- [Air Pollutants results in increased abundance of [Acrolein co-treated with methacrylaldehyde co-treated with alpha-pinene co-treated with Ozone]] which results in decreased expression of and results in increased oxidation of BRD8 mRNA (PMID 32699268)
- [Air Pollutants results in increased abundance of Particulate Matter] which results in decreased expression of BRD8 mRNA (PMID 37586242)
- [Air Pollutants results in increased abundance of Particulate Matter] which results in increased expression of BRDT mRNA (PMID 37586242)
- [Air Pollutants results in increased abundance of Particulate Matter] which results in decreased expression of BRF1 mRNA (PMID 38156290)
- [Air Pollutants results in increased abundance of Particulate Matter] which results in increased expression of BRF1 mRNA (PMID 37586242)
- [Air Pollutants results in increased abundance of Particulate Matter] which results in decreased expression of BRF2 mRNA (PMID 37586242)
- [Air Pollutants results in increased abundance of Particulate Matter] which results in decreased expression of BRI3BP mRNA (PMID 37586242)
- [Air Pollutants results in increased abundance of Particulate Matter] which results in decreased expression of BRIP1 mRNA (PMID 37586242)
- [[Coal results in increased abundance of Smoke] which results in increased abundance of Air Pollutants] which results in decreased expression of BRIP1 mRNA (PMID 26468118)
- [Air Pollutants results in increased abundance of Particulate Matter] which results in decreased expression of BRK1 mRNA (PMID 37586242)
- [Air Pollutants results in increased abundance of Ozone] which affects the expression of BRMS1 mRNA (PMID 35430440)
- [Smoke results in increased abundance of Air Pollutants] which affects the expression of BRMS1 mRNA (PMID 38245732)
- [Air Pollutants results in increased abundance of Particulate Matter] which results in decreased expression of BRMS1L mRNA (PMID 37586242)
- [Air Pollutants results in increased abundance of [Acrolein co-treated with methacrylaldehyde co-treated with alpha-pinene co-treated with Ozone]] which results in increased oxidation of BROX mRNA (PMID 32699268)
- [Air Pollutants results in increased abundance of Particulate Matter] which results in decreased expression of BRPF1 mRNA (PMID 37586242)
- [Air Pollutants results in increased abundance of Ozone] which affects the expression of BRPF3 mRNA (PMID 35430440)
- [Smoke results in increased abundance of Air Pollutants] which results in increased expression of BSCL2 mRNA (PMID 38245732)
- [Air Pollutants results in increased abundance of [Acrolein co-treated with methacrylaldehyde co-treated with alpha-pinene co-treated with Ozone]] which results in decreased expression of BSDC1 mRNA (PMID 32699268)
- [Air Pollutants results in increased abundance of [Acrolein co-treated with methacrylaldehyde co-treated with alpha-pinene co-treated with Ozone]] which results in increased oxidation of BSG mRNA (PMID 32699268)
- [Air Pollutants results in increased abundance of Particulate Matter analog] which results in decreased expression of BSG mRNA (PMID 38156290)
- [Air Pollutants results in increased abundance of Particulate Matter] which results in decreased expression of BSG mRNA (PMID 38156290)
- [Air Pollutants results in increased abundance of Particulate Matter] which results in increased expression of BSG mRNA (PMID 37586242)
- [Air Pollutants results in increased abundance of Particulate Matter] which results in increased expression of BSN-DT mRNA (PMID 38156290)
- [Air Pollutants results in increased abundance of Particulate Matter] which results in increased expression of BSPRY mRNA (PMID 38156290)
- [Air Pollutants results in increased abundance of Particulate Matter] which results in decreased expression of BST2 mRNA (PMID 38156290)
- [Smoke results in increased abundance of Air Pollutants] which results in decreased expression of BST2 mRNA (PMID 38245732)
- [Air Pollutants results in increased abundance of Particulate Matter] which results in decreased expression of BTBD1 mRNA (PMID 37586242)
- [Air Pollutants results in increased abundance of Ozone] which affects the expression of BTBD19 mRNA (PMID 35430440)
- [Air Pollutants results in increased abundance of Particulate Matter analog] which results in decreased expression of BTBD2 mRNA (PMID 38156290)
- [Air Pollutants results in increased abundance of [Acrolein co-treated with methacrylaldehyde co-treated with alpha-pinene co-treated with Ozone]] which results in decreased expression of BTBD3 mRNA (PMID 32699268)
- [Air Pollutants results in increased abundance of Particulate Matter] which results in decreased expression of BTBD3 mRNA (PMID 37586242)
- [Air Pollutants results in increased abundance of Particulate Matter] which results in decreased expression of BTBD6 mRNA (PMID 37586242)
- [Air Pollutants results in increased abundance of [Acrolein co-treated with methacrylaldehyde co-treated with alpha-pinene co-treated with Ozone]] which results in decreased expression of and results in increased oxidation of BTBD7 mRNA (PMID 32699268)
- [Air Pollutants results in increased abundance of [Acrolein co-treated with methacrylaldehyde co-treated with alpha-pinene co-treated with Ozone]] which results in increased oxidation of BTBD8 mRNA (PMID 32699268)
- [Air Pollutants results in increased abundance of Ozone] which affects the expression of BTD mRNA (PMID 35430440)
- [Air Pollutants results in increased abundance of Particulate Matter] which results in decreased expression of BTD mRNA (PMID 38156290)
- [Air Pollutants results in increased abundance of Ozone] which affects the expression of BTF3 mRNA (PMID 35430440)
- [Air Pollutants results in increased abundance of Ozone] which affects the expression of BTF3L4 mRNA (PMID 35430440)
- [Air Pollutants results in increased abundance of Particulate Matter] which results in increased expression of BTG1 mRNA (PMID 38156290)
- [Air Pollutants results in increased abundance of Particulate Matter] which results in increased expression of BTG2 mRNA (PMID 37586242)
- [Air Pollutants results in increased abundance of Particulate Matter] which results in decreased expression of BTG3 mRNA (PMID 37586242)
- [Air Pollutants results in increased abundance of Particulate Matter] which results in decreased expression of BTN2A1 mRNA (PMID 37586242)
- [Smoke results in increased abundance of Air Pollutants] which results in decreased expression of BTN3A1 mRNA (PMID 38245732)
- [Air Pollutants results in increased abundance of Particulate Matter] which results in decreased expression of BTN3A2 mRNA (PMID 38156290)
- [Air Pollutants results in increased abundance of Particulate Matter] which results in decreased expression of BTN3A3 mRNA (PMID 38156290)
- [Air Pollutants results in increased abundance of [Acrolein co-treated with methacrylaldehyde co-treated with alpha-pinene co-treated with Ozone]] which results in decreased expression of BTRC mRNA (PMID 32699268)
- [Air Pollutants results in increased abundance of [Acrolein co-treated with methacrylaldehyde co-treated with alpha-pinene co-treated with Ozone]] which results in increased oxidation of BUB1 mRNA (PMID 32699268)
- [Air Pollutants results in increased abundance of Particulate Matter] which results in decreased expression of BUB1B mRNA (PMID 38156290)
- [Air Pollutants results in increased abundance of Ozone] which affects the expression of BUB3 mRNA (PMID 35430440)
- [[Coal results in increased abundance of Smoke] which results in increased abundance of Air Pollutants] which results in decreased expression of BUD13 mRNA (PMID 26468118)
- [Air Pollutants results in increased abundance of [Acrolein co-treated with methacrylaldehyde co-treated with alpha-pinene co-treated with Ozone]] which results in increased oxidation of BUD31 mRNA (PMID 32699268)
- [Air Pollutants results in increased abundance of Ozone] which affects the expression of BYSL mRNA (PMID 35430440)
- [Air Pollutants results in increased abundance of [Acrolein co-treated with methacrylaldehyde co-treated with alpha-pinene co-treated with Ozone]] which results in increased oxidation of BZW1 mRNA (PMID 32699268)
- [Air Pollutants results in increased abundance of [Acrolein co-treated with methacrylaldehyde co-treated with alpha-pinene co-treated with Ozone]] which results in increased oxidation of BZW2 mRNA (PMID 32699268)
- [Air Pollutants results in increased abundance of Ozone] which affects the expression of BZW2 mRNA (PMID 35430440)
- [Air Pollutants results in increased abundance of Particulate Matter] which results in increased expression of C10ORF67 mRNA (PMID 37586242)
- [Smoke results in increased abundance of Air Pollutants] which results in increased expression of C10ORF67 mRNA (PMID 38245732)
- [Air Pollutants results in increased abundance of Particulate Matter] which results in increased expression of C10ORF95-AS1 mRNA (PMID 37586242)
- [Smoke results in increased abundance of Air Pollutants] which results in increased expression of C11ORF16 mRNA (PMID 38245732)
- [Smoke results in increased abundance of Air Pollutants] which results in increased expression of C11ORF52 mRNA (PMID 38245732)
- [Air Pollutants results in increased abundance of Ozone] which affects the expression of C11ORF58 mRNA (PMID 35430440)
- [Air Pollutants results in increased abundance of Particulate Matter] which results in decreased expression of C11ORF71 mRNA (PMID 38156290)
- [Air Pollutants results in increased abundance of Particulate Matter] which results in decreased expression of C11ORF86 mRNA (PMID 38156290)
- [Smoke results in increased abundance of Air Pollutants] which results in increased expression of C11ORF96 mRNA (PMID 38245732)
- [Air Pollutants results in increased abundance of Particulate Matter] which results in increased expression of C11ORF97 mRNA (PMID 37586242)
- [Smoke results in increased abundance of Air Pollutants] which results in increased expression of C11ORF97 mRNA (PMID 38245732)
- [Air Pollutants results in increased abundance of Particulate Matter analog] which results in decreased expression of C11ORF98 mRNA (PMID 38156290)
- [Air Pollutants results in increased abundance of Particulate Matter] which results in decreased expression of C12ORF29 mRNA (PMID 37586242)
- [Air Pollutants results in increased abundance of Ozone] which affects the expression of C12ORF43 mRNA (PMID 35430440)
- [Air Pollutants results in increased abundance of Ozone] which affects the expression of C12ORF65 mRNA (PMID 35430440)
- [Air Pollutants results in increased abundance of Ozone] which affects the expression of C12ORF73 mRNA (PMID 35430440)
- [Air Pollutants results in increased abundance of Particulate Matter] which results in decreased expression of C12ORF73 mRNA (PMID 37586242)
- [Air Pollutants results in increased abundance of Particulate Matter] which results in decreased expression of C12ORF75 mRNA (PMID 37586242)
- [Smoke results in increased abundance of Air Pollutants] which results in increased expression of C12ORF75 mRNA (PMID 38245732)
- [Smoke results in increased abundance of Air Pollutants] which results in increased expression of C12ORF76 mRNA (PMID 38245732)
- [Air Pollutants results in increased abundance of Ozone] which affects the expression of C14ORF119 mRNA (PMID 35430440)
- [Air Pollutants results in increased abundance of Particulate Matter] which results in decreased expression of C14ORF132 mRNA (PMID 37586242)
- [Air Pollutants results in increased abundance of Ozone] which affects the expression of C15ORF40 mRNA (PMID 35430440)
- [Smoke results in increased abundance of Air Pollutants] which results in increased expression of C15ORF40 mRNA (PMID 38245732)
- [Air Pollutants results in increased abundance of Particulate Matter] which results in decreased expression of C15ORF61 mRNA (PMID 37586242)
- [Smoke results in increased abundance of Air Pollutants] which results in increased expression of C16ORF54 mRNA (PMID 38245732)
- [Air Pollutants results in increased abundance of Ozone] which affects the expression of C17ORF107 mRNA (PMID 35430440)
- [Air Pollutants results in increased abundance of Particulate Matter analog] which results in increased expression of C17ORF58 mRNA (PMID 38156290)
- [Air Pollutants results in increased abundance of Particulate Matter] which results in decreased expression of C17ORF58 mRNA (PMID 37586242)
- [Air Pollutants results in increased abundance of Particulate Matter] which results in increased expression of C17ORF58 mRNA (PMID 38156290)
- [Air Pollutants results in increased abundance of Particulate Matter] which results in increased expression of C17ORF64 mRNA (PMID 37586242)
- [Air Pollutants results in increased abundance of Ozone] which affects the expression of C17ORF67 mRNA (PMID 35430440)
- [Air Pollutants results in increased abundance of Particulate Matter analog] which results in decreased expression of C17ORF67 mRNA (PMID 38156290)
- [Air Pollutants results in increased abundance of Particulate Matter] which results in decreased expression of C17ORF75 mRNA (PMID 37586242)
- [Air Pollutants results in increased abundance of Ozone] which affects the expression of C18ORF32 mRNA (PMID 35430440)
- [Air Pollutants results in increased abundance of Ozone] which affects the expression of C19ORF12 mRNA (PMID 35430440)
- [Air Pollutants results in increased abundance of Particulate Matter] which results in increased expression of C19ORF38 mRNA (PMID 38156290)
- [Air Pollutants results in increased abundance of Particulate Matter] which results in decreased expression of C19ORF73 mRNA (PMID 38200189)
- [Air Pollutants results in increased abundance of Particulate Matter] which results in increased expression of C19ORF81 mRNA (PMID 37586242)
